MNXR203256: beta-colubrine 11-hydroxylase

Reaction: reduced [NADPH--hemoprotein reductase] (MNXM1090405) + beta-colubrine (MNXM491847) + O2 (MNXM735438) = oxidized [NADPH--hemoprotein reductase] (MNXM1090406) + 11-demethylbrucine (MNXM1411826) + H2O (WATER)
Not balanced or not checked.
Compounds:
- reduced [NADPH--hemoprotein reductase] (MNXM1090405; rheaG:11964)
- beta-colubrine (MNXM491847; chebi:231755), C22H25N2O3, charge 1, SMILES COC1=CC=C2C(=C1)[C@@]13CC[NH+]4CC5=CCO[C@H]6CC(=O)N2[C@H]1[C@H]6[C@H]5C[C@H]43
- O2 (MNXM735438; chebi:15379), O2, charge 0, SMILES O=O
- oxidized [NADPH--hemoprotein reductase] (MNXM1090406; rheaG:11965)
- 11-demethylbrucine (MNXM1411826; chebi:231756), C22H25N2O4, charge 1, SMILES COC1=C(O)C=C2C(=C1)[C@@]13CC[NH+]4CC5=CCO[C@H]6CC(=O)N2[C@H]1[C@H]6[C@H]5C[C@H]43
- H2O (WATER; mnx:WATER), H2O, charge 0, SMILES [H]O[H]
EC numbers: 1.14.14.190 (beta-colubrine 11-hydroxylase)

The same reaction in each source database:
- Rhea 80939: beta-colubrine + reduced [NADPH--hemoprotein reductase] + O2 = 11-demethylbrucine + oxidized [NADPH--hemoprotein reductase] + H2O + H(+)
